EC 3.5.4.4: adenosine deaminase (BRENDA) (part 1 of 6)
Reaction: adenosine + H2O = Inosine + NH3
Class: Hydrolases > Acting on carbon-nitrogen bonds, other than peptide bonds > In cyclic amidines
Synonyms: AD, ADA, ADA1, ADA2, ADAI, ADAII, ADAIII, Adenosine aminohydrolase, adenosine deaminase, adenosine deaminase 1, adenosine deaminase 2, ciADA, LADA, MadA, MJ1541, PvADA, SADA, SCO4901, TadA
BRENDA pathways: purine metabolism
KEGG pathways: Biosynthesis of secondary metabolites; Purine metabolism
MetaCyc pathways: S-methyl-5'-thioadenosine degradation III; adenine and adenosine salvage III; adenine and adenosine salvage V; adenosine nucleotides degradation I; adenosine nucleotides degradation II; purine deoxyribonucleosides degradation I; purine deoxyribonucleosides degradation II; purine ribonucleosides degradation

Sim, M.K.; Maguire, M.H. Studies on adenosine deaminase. 1. Purification and some properties of bovine placental adenosine deaminase (1971), Eur. J. Biochem., 23, 17-21.
Organisms: Bos taurus
Substrates and products: adenosine + H2O -> inosine + NH3
Specific activity: 252 µmol/min/mg (30°C)
Source tissue: placenta
Molecular weight: 35480 Da (gel filtration)
Storage: 2-4°C, citrate buffer, pH 6, 2-mercaptoethanol, 12 months

Akedo, H.; Nishihara, H.; Shinkai, K.; Komatsu, K.; Ishikawa, S. Multiple forms of human adenosine deaminase. 1. Purification and characterization of two molecular species (1972), Biochim. Biophys. Acta, 276, 257-271.
Organisms: Homo sapiens
Protein: normal B-cells and T-cell lines MOLT-4; RPMI-8402; CCRF-CEM; larger enzyme: El, smaller enzyme: Es
Substrates and products: 2'-deoxyadenosine + H2O -> 2'-deoxyinosine + NH3; adenosine + H2O -> inosine + NH3
Inhibitors (-): 2-Aminopurine; adenine; Cu2+; guanosine; Hg2+; Inosine; p-chloromercuryphenylsulfonate
KM: 0.066 mM for adenosine (El); 0.074 mM for adenosine (Es)
Specific activity: 2.7 µmol/min/mg (El); 17.4 µmol/min/mg (Es)
Source tissue: liver; lung; stomach
Subunits: polymer
Molecular weight: 47000 Da (Es, gel filtration); 230000 Da (El, gel filtration)
pH optimum: 7
Storage: 0°C, phosphate buffer, pH 7.0, 2-mercaptoethanol, 1 month, enzyme EI

Harbison, G.R.; Fisher, J.R. Purification, properties and temperatur dependence of the adenosine deaminase from a poikilotherm (Bay scallop) (1973), Arch. Biochem. Biophys., 154, 81-95.
Organisms: Argopecten irradians concentricus
Substrates and products: 6-chloropurine riboside + H2O -> inosine + Cl-; adenosine + H2O -> inosine + NH3
Activators (+): (NH4)2SO4; NH4Cl
Inhibitors (-): 2'-deoxyinosine; 2-Amino-4-hydroxypteridine; adenine; folic acid; guanosine; hypoxanthine; Inosine; p-chloromercuribenzoate; purine riboside
KM: 0.026 mM for adenosine; 0.31 mM for 6-Chloropurine riboside
Specific activity: 180 µmol/min/mg
Source tissue: alimentary canal
Molecular weight: 130000 Da (gel filtration and sucrose density gradient centrifugation)
pH stability: 5-7
Thermal stability: 68 °C (68°C and below)
Storage: room temperature

Osborne, W.R.A.; Spencer, N. Partial purification and properties of the common inherited forms of adenosine deaminase from human erythrocytes (1973), Biochem. J., 133, 117-123.
Organisms: Homo sapiens
Protein: normal B-cells and T-cell lines MOLT-4; RPMI-8402; CCRF-CEM; type 1, 2 and 2-1
Substrates and products: adenosine + H2O -> inosine + NH3
KM: 0.028 mM for adenosine (type 2); 0.029 mM for adenosine (type 2-1); 0.031 mM for adenosine (type 1)
Specific activity: 5.3 µmol/min/mg (type 1)
Source tissue: erythrocyte (type 1, 2 and 2-1)
Molecular weight: 30000-35000 Da (gel filtration)

Rossi, C.A.; Lucacchini, A. Purification and some properties of calf thymus adenosine deaminase (1974), Biochem. Soc. Trans., 2, 1313-1315.
Organisms: Bos taurus
Substrates and products: 2'-deoxyadenosine + H2O -> 2'-deoxyinosine + NH3; adenosine + H2O -> inosine + NH3
Inhibitors (-): 9-(p-aminobenzyl)adenine; p-chloromercuribenzoate; purine riboside
KM: 0.004 mM for 2'-deoxyadenosine; 0.022 mM for adenosine
Specific activity: 400 µmol/min/mg
Source tissue: thymus
Molecular weight: 39000-41000 Da (gel filtration)
pH optimum: 7
pH range: 5-9
Storage: room temperature, phosphate buffer, pH 7.0, N-ethylmaleimide

Pickard, M.A. Purification and some properties of the soluble and membrane-bound adenosine deaminases of Micrococcus sodonensis ATCC 11880 and their distribution within the family Micrococcaceae (1975), Can. J. Biochem., 53, 344-353.
Organisms: Kocuria rosea, Macrococcus caseolyticus, Micrococcus candidus, Micrococcus freudenreichii, Micrococcus luteus, Micrococcus sodonensis, Micrococcus sp., Staphylococcus aerogenes, Staphylococcus aureus
Protein: NCIB 8175, soluble enzyme, membrane-bound enzyme [Kocuria rosea]; NCIB 3251, soluble enzyme, membrane-bound enzyme [Macrococcus caseolyticus]; NCIB 8610, soluble enzyme, membrane-bound enzyme [Micrococcus candidus]; ATCC 407, soluble enzyme, membrane-bound enzyme [Micrococcus freudenreichii]; ATCC 9341, soluble enzyme, membrane-bound enzyme; NCIB 9278, soluble enzyme, membrane-bound enzyme [Micrococcus luteus]; ATCC 11880, soluble enzyme, membrane-bound enzyme [Micrococcus sodonensis]; NC1B 8165, soluble enzyme, membrane-bound enzyme [Micrococcus sp.]; soluble enzyme, membrane-bound enzyme [Staphylococcus aerogenes, Staphylococcus aureus]
Substrates and products: 2',3'-isopropylideneadenosine + H2O -> 2',3'-isopropylideneinosine + NH3 [Micrococcus sodonensis]; 2'-deoxyadenosine + H2O -> 2'-deoxyinosine + NH3 [Micrococcus sodonensis]; 2-amino-6-chloropurine riboside + H2O -> guanosine + Cl- [Micrococcus sodonensis]; 3'-deoxyadenosine + H2O -> 3'-deoxyinosine + NH3 [Micrococcus sodonensis]; 6-chloropurine riboside + H2O -> inosine + Cl- [Micrococcus sodonensis]; adenosine + H2O -> inosine + NH3 [Micrococcus sodonensis]
Inhibitors (-): Ag+ [Micrococcus sodonensis]; aminoxyacetic acid [Micrococcus sodonensis]; EDTA [Micrococcus sodonensis]; Hg2+ [Micrococcus sodonensis]; iodoacetamide [Micrococcus sodonensis]; iodoacetic acid [Micrococcus sodonensis]; N-ethylmaleimide [Micrococcus sodonensis]; p-chloromercuribenzoate [Micrococcus sodonensis]; Pb2+ [Micrococcus sodonensis]; Zn2+ [Micrococcus sodonensis]
Specific activity: 0.05 µmol/min/mg (soluble enzyme) [Micrococcus sp.]; 0.076 µmol/min/mg (membrane-bound enzyme) [Macrococcus caseolyticus]; 0.136 µmol/min/mg (membrane-bound enzyme) [Micrococcus sp.]; 0.16 µmol/min/mg (soluble enzyme) [Macrococcus caseolyticus]; 0.164 µmol/min/mg (membrane-bound enzyme) [Micrococcus luteus]; 0.191 µmol/min/mg (membrane-bound enzyme) [Staphylococcus aerogenes]; 0.281 µmol/min/mg (membrane-bound enzyme) [Micrococcus candidus]; 0.366 µmol/min/mg (membrane-bound enzyme) [Kocuria rosea]; 0.401 µmol/min/mg (membrane-bound enzyme) [Staphylococcus aureus]; 0.622 µmol/min/mg (membrane-bound enzyme) [Micrococcus luteus]; 1.28 µmol/min/mg (membrane-bound enzyme) [Micrococcus freudenreichii]; 3.04 µmol/min/mg (soluble enzyme) [Kocuria rosea]; 6.07 µmol/min/mg (soluble enzyme) [Micrococcus luteus]; 9.07 µmol/min/mg (soluble enzyme) [Micrococcus luteus]; 10.5 µmol/min/mg (soluble enzyme) [Micrococcus candidus]; 19.1 µmol/min/mg (soluble enzyme) [Micrococcus freudenreichii]; 372 µmol/min/mg (membrane-bound enzyme) [Micrococcus sodonensis]; 2180 µmol/min/mg (soluble enzyme) [Micrococcus sodonensis]
Localisation: cytoplasm [Micrococcus sodonensis]; integral to plasma membrane [Micrococcus sodonensis]
Molecular weight: 130000 Da (gel filtration) [Micrococcus sodonensis]
Stability: Mg2+ or Mn2+ required during purification procedure, addition of serum albumin protects against loss of activity by freezing [Micrococcus sodonensis]

Van der Weyden, M.B.; Kelley, W.N. Human adenosine deaminase, Distributions and properties (1976), J. Biol. Chem., 251, 5448-5456.
Organisms: Homo sapiens
Protein: normal B-cells and T-cell lines MOLT-4; type small, intermediate and large; RPMI-8402; CCRF-CEM
Substrates and products: adenosine + H2O => inosine + NH3
Specific activity: 0.004 µmol/min/mg (thyroid); 0.006 µmol/min/mg (kidney); 0.007 µmol/min/mg (lung); 0.008 µmol/min/mg (skeletal muscle); 0.009 µmol/min/mg (liver, cerebellum, spinal cord); 0.011 µmol/min/mg (cardiac muscle); 0.013 µmol/min/mg (testis); 0.02 µmol/min/mg (appendix); 0.021 µmol/min/mg (adrenal gland); 0.023 µmol/min/mg (lymph node); 0.027 µmol/min/mg (pancreas, cerebrum); 0.063 µmol/min/mg (jejunum); 0.089 µmol/min/mg (stomach); 0.127 µmol/min/mg (duodenum); 0.128 µmol/min/mg (spleen)
Localisation: cytoplasm
Source tissue: adrenal gland; cardiac muscle; cerebellum; duodenum; jejunum; kidney; liver; lung; lymph node; pancreas; skeletal muscle; spinal cord; spleen; stomach; telencephalon; testis; thyroid gland; vermiform appendix
Molecular weight: 36000 Da (gel filtration, type small); 114000 Da (gel filtration, type intermediate); 298000 Da (gel filtration, type large)
pH optimum: 5.5 (type intermediate); 7-7.4 (type small and large)
Stability: conversion of smaller enzyme to intermediate and larger enzyme possible

Sakai, T.; Jun, H.K. Purification and crystallization of adenosine deaminase in Pseudomonas iodinum IFO 3558 (1978), FEBS Lett., 86, 174-178.
Organisms: Pseudomonas iodinum
Protein: IFO 3558
Specific activity: 271 µmol/min/mg
Molecular weight: 160000 Da (gel filtration, absence of ethanol); 240000 Da (gel filtration, presence of ethanol)
Organic solvents: Ethanol

Crabbe, M.J.; Kavanagh, J.P. The purification and preliminary investigation of fumarase, peroxidase, diamine oxidase and adenosine deaminase from human seminal plasma (1977), Biochem. Soc. Trans., 5, 735-737.
Organisms: Homo sapiens
Protein: normal B-cells and T-cell lines MOLT-4; RPMI-8402; CCRF-CEM
Specific activity: 0.00000373 µmol/min/mg
Source tissue: seminal plasma

Rosinova, M.; Zelinkova, E.; Zelinka, J. Adenosine aminohydrolase from Streptomyces aureofaciens (1978), Collect. Czech. Chem. Commun., 43, 2324-2329.
Organisms: Kitasatospora aureofaciens
Protein: type small, intermediate and large
Substrates and products: 2'-dAMP + H2O -> 2'-dIMP + NH3; 5'-AMP + H2O -> 5'-IMP + NH3; adenosine + H2O -> inosine + NH3; ADP + H2O -> 5'-IDP + NH3; ATP + H2O -> ITP + NH3
Metals and ions: Li+
Inhibitors (-): Cd2+; Cu2+; Hg2+
KM: 0.715 mM for adenosine
Specific activity: 5300 µmol/min/mg
Source tissue: mycelium
Molecular weight: 14500 Da (gel filtration, type small); 57000 Da (gel filtration, type intermediate); 163000 Da (gel filtration, type large)
pH optimum: 5.5-8.5
Stability: 30% activity loss after heating for 1 h at 60°C and neutral pH
Storage: -18°C, 50% glycerol, 6 month

Agarwal, R.P.; Parks, R.E. Adenosine deaminase from human erythrocytes (1978), Methods Enzymol., 67, 502-507.
Organisms: Bos taurus, Homo sapiens
Protein: normal B-cells and T-cell lines MOLT-4; RPMI-8402; CCRF-CEM [Homo sapiens]
Substrates and products: adenosine + H2O -> inosine + NH3 [Homo sapiens, Bos taurus]
Inhibitors (-): 2,6-diaminopurine sulfate [Homo sapiens]; 4-amino-5-imidazole carboxamide-HCl [Homo sapiens]; 4-amino-5-imidazole carboxyamide ribonucleoside [Homo sapiens]; 6-Chloropurine [Homo sapiens]; adenine [Homo sapiens]; adenosine analogs [Homo sapiens]; coformycin [Bos taurus, Homo sapiens]; Cu2+ [Bos taurus, Homo sapiens]; Deoxycoformycin [Bos taurus, Homo sapiens]; Hg2+ [Bos taurus, Homo sapiens]; Inosine [Homo sapiens]; Iodopurine [Homo sapiens]
Specific activity: 0.78 µmol/min/mg [Homo sapiens]
Source tissue: erythrocyte [Homo sapiens]
pH optimum: 6-8 [Homo sapiens]
Storage: 4°C, potassium phosphate buffer, pH 7.4, several weeks [Homo sapiens]

Philips, A.V.; Robbins, D.J.; Coleman, M.S. Immunoaffinity purification and fluorescence studies of human adenosine deaminase (1987), Biochemistry, 26, 2893-2903.
Organisms: Homo sapiens
Protein: normal B-cells and T-cell lines MOLT-4; type a and b; RPMI-8402; CCRF-CEM
Substrates and products: 2'-deoxyadenosine + H2O -> 2'-deoxyinosine + NH3; adenosine + H2O -> inosine + NH3
Inhibitors (-): 1,6-Dihydro-6-(hydroxymethyl)purine riboside; coformycin; Deoxycoformycin; erythro-9-(2-hydroxy-3-nonyl)adenine; purine riboside
Specific activity: 333 µmol/min/mg
Source tissue: thymus
Molecular weight: 36000-44000 Da (gel filtration, type a); 298000 Da (gel filtration, type b)
Storage: -20°C, PBS, 50% glycerol

Gabellieri, E.; Bernini, S.; Piras, L.; Cioni, P.; Balestreri, E.; Cercignani, G.; Felicioli, R. Purification, stability and kinetic properties of highly purified adenosine deaminase from Bacillus cereus NCIB 8122 (1986), Biochim. Biophys. Acta, 884, 490-496.
Organisms: Bacillus cereus
Protein: NCIB 8122
Substrates and products: 2'-deoxyadenosine + H2O -> 2'-deoxyinosine + NH3; adenosine + H2O -> inosine + NH3
Metals and ions: K+; Na+
Activators (+): NH4Cl
KM: 0.05 mM for adenosine; 0.4 mM for 2'-deoxyadenosine
Specific activity: 102 µmol/min/mg
Molecular weight: 53700 Da (SDS-PAGE); 68000 Da (gel filtration)
pH optimum: 7-10
pH stability: 7-11
Storage: -20°C, KCl-buffer A, glycerol, 8 months
Organic solvents: dithiothreitol

Daddona, P.E.; Wiesmann, W.P.; Lambros, C.; Kelley, W.N.; Webster, H.K. Human malaria parasite adenosine deaminase (1984), J. Biol. Chem., 259, 1472-1475.
Organisms: Homo sapiens, Plasmodium falciparum
Protein: normal B-cells and T-cell lines MOLT-4; RPMI-8402; CCRF-CEM [Homo sapiens]
Substrates and products: 2'-deoxyadenosine + H2O -> 2'-deoxyinosine + NH3 [Homo sapiens, Plasmodium falciparum]; adenosine + H2O -> inosine + NH3 [Homo sapiens, Plasmodium falciparum]
Inhibitors (-): 2,6-diaminopurine [Homo sapiens, Plasmodium falciparum]; 6-methylamino riboside [Homo sapiens, Plasmodium falciparum]; 6-Methylmercaptopurine riboside [Homo sapiens, Plasmodium falciparum]; adenine [Homo sapiens, Plasmodium falciparum]; cordycepin [Homo sapiens, Plasmodium falciparum]; Deoxycoformycin [Homo sapiens]; erythro-9-(2-hydroxy-3-nonyl)adenine [Homo sapiens]
KM: 0.049 mM for adenosine [Homo sapiens]; 0.051 mM for adenosine [Plasmodium falciparum]; 0.053 mM for 2'-deoxyadenosine [Homo sapiens]; 0.057 mM for 2'-deoxyadenosine [Plasmodium falciparum]
Specific activity: 0.003 µmol/min/mg [Plasmodium falciparum]
Source tissue: erythrocyte (malaria-infected) [Homo sapiens]
pH optimum: 5-8 [Homo sapiens, Plasmodium falciparum]

Jaroszewicz, L.; Wyszynska, M. Adenosine deaminase from pig thyroid gland. Purification and some properties (1982), Biochem. Biophys. Res. Commun., 109, 138-145.
Organisms: Sus scrofa
Substrates and products: adenosine + H2O => inosine + NH3
KM: 0.05 mM for adenosine
Specific activity: 34.2 µmol/min/mg
Source tissue: thyroid gland
Molecular weight: 44700 Da (gel filtration)
pH optimum: 7

Hunt, S.W.3rd.; Hoffee, P.A. Adenosine deaminase from deoxycoformycin-sensitive and -resistent rat hepatoma cells (1982), J. Biol. Chem., 257, 14239-14244.
Organisms: Rattus norvegicus
Substrates and products: 2'-deoxyadenosine + H2O -> 2'-deoxyinosine + NH3; adenosine + H2O -> inosine + NH3
KM: 0.026 mM for adenosine
Specific activity: 488 µmol/min/mg
Source tissue: liver
Subunits: monomer (45000, SDS-PAGE)
Molecular weight: 45000 Da (SDS-PAGE)

Lewis, A.S.; McCalla, C.; Murphy, L. A simple conventional method for the purification of bovine spleen adenosine deaminase in high yield: Physical properties (1981), J. Appl. Biochem., 3, 378-386.
Organisms: Bos taurus
Protein: type small and large
Substrates and products: 2'-deoxyadenosine + H2O -> 2'-deoxyinosine + NH3; adenosine + H2O -> inosine + NH3
KM: 0.0385 mM for adenosine
Specific activity: 328 µmol/min/mg
Source tissue: spleen
Molecular weight: 36000 Da (gel filtration, type small); 36500 Da (gel filtration, type large)

Daddona, P.E. Human adenosine deaminase: Properties and turnover in cultured T and B lymphoblasts (1981), J. Biol. Chem., 256, 12496-12501.
Organisms: Homo sapiens
Protein: normal B-cells and T-cell lines MOLT-4; RPMI-8402; CCRF-CEM; CCRF-HSB-2
Substrates and products: 2'-deoxyadenosine + H2O -> 2'-deoxyinosine + NH3; adenosine + H2O -> inosine + NH3
KM: 0.05-0.07 mM for 2'-deoxyadenosine; 0.055-0.07 mM for adenosine
Specific activity: 0.072 µmol/min/mg (normal B cells); 0.475 µmol/min/mg (T cell line CCRF-HSB-2); 0.501 µmol/min/mg (T cell line CCRF-CEM); 0.965 µmol/min/mg (T cell line RPMI-8402); 1.064 µmol/min/mg (T cell line MOLT-4); 486 µmol/min/mg
Source tissue: lymphoblast

Wiginton, D.A.; Coleman, M.S.; Hutton, J.J. Purification, characterization and radioimmunoassay of adenosine deaminase from human leukaemic granulocytes (1981), Biochem. J., 195, 389-397.
Organisms: Homo sapiens
Protein: normal B-cells and T-cell lines MOLT-4; RPMI-8402; CCRF-CEM
Substrates and products: 2'-deoxyadenosine + H2O -> 2'-deoxyinosine + NH3; adenosine + H2O => inosine + NH3
Inhibitors (-): Deoxycoformycin; erythro-9-(2-hydroxy-3-nonyl)adenine
KM: 0.034 mM for 2'-deoxyadenosine; 0.048 mM for adenosine
Source tissue: granulocyte
Subunits: monomer (44000, SDS-PAGE)
Molecular weight: 44000 Da (SDS-PAGE and nondenaturing PAGE)

Tsukada, T.; Yoshino, M. Adenosine deaminase from Azotobacter vinelandii. Purification and properties (1980), Arch. Microbiol., 128, 228-232.
Organisms: Azotobacter vinelandii, Azotobacter vinelandii 0
Substrates and products: 2'-deoxyadenosine + H2O -> 2'-deoxyinosine + NH3 [Azotobacter vinelandii, Azotobacter vinelandii 0]; adenosine + H2O -> inosine + NH3 [Azotobacter vinelandii, Azotobacter vinelandii 0]; formycin A + H2O -> 2-(hydroxymethyl)-5-(1H-pyrazolo[4,3-d]pyrimidin-3-yl)tetrahydrofuran-3,4-diol + NH3 [Azotobacter vinelandii, Azotobacter vinelandii 0]
Inhibitors (-): ATP [Azotobacter vinelandii]
Specific activity: 5 µmol/min/mg [Azotobacter vinelandii]
Molecular weight: 66000 Da (gel filtration) [Azotobacter vinelandii]
pH optimum: 7.2 [Azotobacter vinelandii]
Storage: -20°C, 20% ethylene glycol, several months [Azotobacter vinelandii]
Organic solvents: Ethylene glycol [Azotobacter vinelandii]

Nygaard, P. Adenosine deaminase from Escherichia coli (1978), Methods Enzymol., 51, 508-512.
Organisms: Escherichia coli
Substrates and products: 2',3'-dideoxyadenosine + H2O -> 2',3'-dideoxyinosine + NH3; 2'-deoxyadenosine + H2O -> 2'-deoxyinosine + NH3; 3'-deoxyadenosine + H2O -> 3'-deoxyinosine + NH3; 6-methylaminopurine ribonucleoside + H2O -> inosine + methylamine; adenine + H2O -> hypoxanthine + NH3; adenine arabinoside + H2O -> inosine arabinoside + NH3; adenosine + H2O -> inosine + NH3
Inhibitors (-): coformycin; p-chloromercuribenzoate
KM: 0.04 mM for 2'-deoxyadenosine; 0.075 mM for adenosine
Specific activity: 277 µmol/min/mg
Molecular weight: 29000 Da (gel filtration)
pH optimum: 6.9-8.5
Storage: 4°C, Tris-HCl, pH 8.2, 20% ethylene glycol, 2 mM CaCl2, 50µM EDTA, several months

Centelles, J.J.; Franco, R. Slight differences between adenosine deaminase from different species. An immunochemical study (1990), Arch. Int. Physiol. Biochim., 98, 421-431.
Organisms: Homo sapiens, Rattus norvegicus
Protein: normal B-cells and T-cell lines MOLT-4; RPMI-8402; CCRF-CEM [Homo sapiens]
Substrates and products: 2'-deoxyadenosine + H2O -> 2'-deoxyinosine + NH3 [Homo sapiens, Rattus norvegicus]; adenosine + H2O -> inosine + NH3 [Homo sapiens, Rattus norvegicus]
Inhibitors (-): IgG (anti adenosine deaminase) [Rattus norvegicus]
Specific activity: 1200 µmol/min/mg (erythrocytes) [Homo sapiens]; 2216 µmol/min/mg (liver) [Rattus norvegicus]; 4400 µmol/min/mg (brain) [Rattus norvegicus]
Source tissue: brain [Rattus norvegicus]; erythrocyte [Homo sapiens]

Schrader, W.P.; West, C.A.; Miczek, A.D.; Norton, E.K. Characterization of the adenosine deaminase-adenosine deaminase complexing protein binding reaction (1990), J. Biol. Chem., 265, 19312-19318.
Organisms: Cavia porcellus, Oryctolagus cuniculus, Platyrrhini, Homo sapiens, Mus musculus
Protein: expression in Escherichia coli; normal B-cells and T-cell lines MOLT-4; RPMI-8402; CCRF-CEM [Homo sapiens]; expression in Escherichia coli [Mus musculus]
Inhibitors (-): Cu2+ [Homo sapiens]; Deoxycoformycin [Homo sapiens]; Hg2+ [Homo sapiens, Mus musculus]
Source tissue: spleen [Cavia porcellus, Homo sapiens, Oryctolagus cuniculus, Platyrrhini]; thymus [Cavia porcellus, Homo sapiens, Oryctolagus cuniculus, Platyrrhini]
pH range: 5-9 [Oryctolagus cuniculus]

Jun, H.K.; Kim, T.S.; Sakai, T. Purification and characterization of extracellular adenosine deaminase from a Streptomyces sp. (1991), J. Ferment. Bioeng., 71, 6-11.
Organisms: Streptomyces sp., Streptomyces sp. J-845S
Protein: J-845S [Streptomyces sp., Streptomyces sp. J-845S]
Substrates and products: 2',3'-isopropylideneadenosine + H2O -> 2',3'-isopropylideneinosine + NH3 [Streptomyces sp., Streptomyces sp. J-845S]; 2'-deoxyadenosine + H2O -> 2'-deoxyinosine + NH3 [Streptomyces sp., Streptomyces sp. J-845S]; 5'-AMP + H2O -> 5'-IMP + NH3 [Streptomyces sp., Streptomyces sp. J-845S]; adenosine + H2O -> inosine + NH3 [Streptomyces sp., Streptomyces sp. J-845S]; adenosine-3'-monophosphate + H2O -> IMP-3'-monophosphate + NH3 [Streptomyces sp., Streptomyces sp. J-845S]; cAMP + H2O -> ? [Streptomyces sp.]
Metals and ions: Fe3+ [Streptomyces sp.]
Inhibitors (-): Ag+ [Streptomyces sp.]; Hg2+ [Streptomyces sp.]; o-phenanthroline [Streptomyces sp.]
KM: 0.17 mM for AMP [Streptomyces sp.]; 0.22 mM for 2'-deoxyadenosine [Streptomyces sp.]; 0.29 mM for 2',3'-isopropylidene adenosine [Streptomyces sp.]; 0.5 mM for cAMP [Streptomyces sp.]; 0.67 mM for adenosine [Streptomyces sp.]; 2 mM for Adenosine-3'-monophosphate [Streptomyces sp.]
Specific activity: 211 µmol/min/mg [Streptomyces sp.]
Localisation: extracellular [Streptomyces sp.]
Molecular weight: 45000 Da (SDS-PAGE) [Streptomyces sp.]; 90000 Da (gel filtration) [Streptomyces sp.]
pH optimum: 5-6 [Streptomyces sp.]
pH range: 3.5-5.5 [Streptomyces sp.]
Temperature optimum: 55 °C [Streptomyces sp.]
pH stability: 3.5-5.5 (in sodium acetate buffer) [Streptomyces sp.]
Thermal stability: 30 °C (30°C and below) [Streptomyces sp.]

Ling, F.; Inoue, Y.; Kimura, A. Purification and characterization of adenosine deaminase from Klebsiella sp. LF 1202 (1991), J. Ferment. Bioeng., 71, 89-92.
Organisms: Klebsiella sp., Klebsiella sp. LF 1202
Protein: LF 1202 [Klebsiella sp., Klebsiella sp. LF 1202]
Substrates and products: 2'-deoxyadenosine + H2O -> 2'-deoxyinosine + NH3 [Klebsiella sp., Klebsiella sp. LF 1202]; adenine arabinoside + H2O -> inosine arabinoside + NH3 [Klebsiella sp., Klebsiella sp. LF 1202]; adenosine + H2O => inosine + NH3 [Klebsiella sp., Klebsiella sp. LF 1202]
Inhibitors (-): Co2+ [Klebsiella sp.]; Fe2+ [Klebsiella sp.]; Hg2+ [Klebsiella sp.]; Ni2+ [Klebsiella sp.]; p-chloromercuribenzoate [Klebsiella sp.]; Zn2+ [Klebsiella sp.]
KM: 0.037 mM for adenosine [Klebsiella sp.]
Specific activity: 782 µmol/min/mg [Klebsiella sp.]
Subunits: monomer (26000, gel filtration) [Klebsiella sp.]
Molecular weight: 26000 Da (gel filtration) [Klebsiella sp.]
pH optimum: 8 [Klebsiella sp.]
Temperature optimum: 37 °C [Klebsiella sp.]
Storage: 4°C, Tris-HCl, pH 7-9, 3 weeks [Klebsiella sp.]

Hough, R.F.; Bass, B.L. Purification of the Xenopus laevis double-stranded RNA adenosine deaminase (1994), J. Biol. Chem., 269, 9933-9939.
Organisms: Xenopus laevis
Substrates and products: double-stranded RNA + H2O -> ?
Inhibitors (-): basic histone proteins; heparin; K+; lysozyme; Na+; NH4+; spermidine; thiol reagents
Specific activity: 0.12 µmol/min/mg
Molecular weight: 90000 Da (HPLC); 120000 Da (SDS-PAGE)
pH optimum: 6-8.5

Jun, H.K.; Yeeh, Y. Purification and charaterization of an extracellular adenosine deaminase from Nocardioides sp. J-326TK (1994), Biotechnol. Appl. Biochem., 20, 265-277.
Organisms: Nocardioides sp., Nocardioides sp. J-326TK
Protein: J-326TK [Nocardioides sp., Nocardioides sp. J-326TK]
Substrates and products: 2',3'-isopropylideneadenosine + H2O => 2',3'-isopropylideneinosine + NH3 [Nocardioides sp., Nocardioides sp. J-326TK]; 2'-deoxyadenosine + H2O => 2'-deoxyinosine + NH3 [Nocardioides sp., Nocardioides sp. J-326TK]; 5'-AMP + H2O => 5'-IMP + NH3 [Nocardioides sp., Nocardioides sp. J-326TK]; adenosine + H2O => inosine + NH3 [Nocardioides sp., Nocardioides sp. J-326TK]; adenosine-3'-monophosphate + H2O => IMP-3'-monophosphate + NH3 [Nocardioides sp.]; ADP + H2O => 5'-IDP + NH3 [Nocardioides sp., Nocardioides sp. J-326TK]; ATP + H2O => ITP + NH3 [Nocardioides sp.]
Metals and ions: Fe3+ [Nocardioides sp.]; Sn2+ [Nocardioides sp.]
Inhibitors (-): 8-Bromoadenosine [Nocardioides sp.]; Ag2+ [Nocardioides sp.]; Cd2+ [Nocardioides sp.]; Hg2+ [Nocardioides sp.]; Mg2+ [Nocardioides sp.]; Mn2+ [Nocardioides sp.]; o-phenanthroline [Nocardioides sp.]; Pentachlorophenol [Nocardioides sp.]; Theobromine [Nocardioides sp.]; theophylline [Nocardioides sp.]; Zn2+ [Nocardioides sp.]
KM: 0.2 mM for 2'-deoxyadenosine [Nocardioides sp.]; 0.22 mM for adenosine [Nocardioides sp.]
Specific activity: 4677 µmol/min/mg [Nocardioides sp.]
Localisation: extracellular [Nocardioides sp.]
Subunits: monomer (72000, SDS-PAGE) [Nocardioides sp.]
Molecular weight: 72000 Da (SDS-PAGE) [Nocardioides sp.]; 80000 Da (gel filtration) [Nocardioides sp.]
pH optimum: 6-6.5 [Nocardioides sp.]
Temperature optimum: 50 °C [Nocardioides sp.]
Temperature range: 20-65 °C [Nocardioides sp.]
pH stability: 6.5-7.5 [Nocardioides sp.]
Thermal stability: 30 °C (30°C and below) [Nocardioides sp.]
Application: medicine (therapy for adenosine-deficient patients with combined immunodeficiency) [Nocardioides sp.]

Abu-Shady, M.R.; Elshafei, A.M.; El-Beih, F.M.; Mohamed, L.A. Properties of adenosine deaminase in extracts of Aspergillus terricola (1994), Acta Microbiol. Pol., 43, 305-311.
Organisms: Aspergillus terricola
Substrates and products: adenosine + H2O -> inosine + NH3
Metals and ions: CoSO4; MgCl2
Inhibitors (-): 2-mercaptoethanol; EDTA; iodoacetic acid; Mn2+; reduced glutathione
KM: 6.6 mM for adenosine
pH optimum: 6.5
Temperature optimum: 50 °C
Stability: 50% activity loss after frequent freezing and thawing

Lupidi, G.; Marmocchi, F.; Cristalli, G. Inhibition studies on membrane adenosine deaminase from human placenta (1998), Biochem. Mol. Biol. Int., 46, 1071-1080.
Organisms: Homo sapiens
Protein: normal B-cells and T-cell lines MOLT-4; RPMI-8402; CCRF-CEM
Substrates and products: 2'-deoxyadenosine + H2O -> 2'-deoxyinosine + NH3; 6-chloropurine riboside + H2O -> inosine + Cl-; 6-chloropurinriboside + H2O -> inosine + Cl-; 6-methoxypurinriboside -> ?; adenosine + H2O -> inosine + NH3
Inhibitors (-): aza adenosine analogues; deaza adenosine analogues; Deoxycoformycin; erythro-9-(2-hydroxy-3-nonyl)adenine
KM: 0.033 mM for adenosine; 0.052 mM for 2'-deoxyadenosine; 0.081 mM for 6-methoxypurinriboside; 0.277 mM for 6-chloropurinriboside
Source tissue: placenta
pH optimum: 7
Application: medicine (therapy for adenosine-deficient patients with combined immunodeficiency)

Kinoshita, T.; Nishio, N.; Sato, A.; Murata, M. Crystallization and preliminary analysis of bovine adenosine deaminase (1999), Acta Crystallogr. Sect. D, 55, 2031-2032.
Organisms: Bos taurus
Substrates and products: 2'-deoxyadenosine + H2O => 2'-deoxyinosine + NH3; adenosine + H2O => inosine + NH3

Challa, A.; Johnson, S.; Robertson, K.; Gunasekaran, M. Properties of adenosine deaminase from Candida albicans (1999), J. Basic Microbiol., 39, 97-101.
Organisms: Candida albicans
Substrates and products: adenosine + H2O => inosine + NH3
Activators (+): 8-Azaadenine; adenine; AMP; ATP; IMP; Inosine; N-acetyl-D-glucosamine
Inhibitors (-): 1-methyl adenosine; adenosine monosulfate; AMP; p-chloromercuribenzoate; p-hydroxymercuribenzoic acid; theophylline
pH range: 4-8
Temperature optimum: 37 °C

Singh, L.S.; Sharma, R. Purification and characterization of intestinal adenosine deaminase from mice (2000), Mol. Cell. Biochem., 204, 127-134.
Organisms: Mus musculus
Substrates and products: 2'-deoxyadenosine + H2O => 2'-deoxyinosine + NH3; adenosine + H2O => inosine + NH3
Activators (+): dibutyryl-cAMP
Inhibitors (-): 2',3'-o-isopropyliden adenosine; Caffeine; corticosterone; Hg2+; L-cysteine; purine riboside; theophylline
KM: 0.016 mM for 2'-deoxyadenosine; 0.023 mM for adenosine
Specific activity: 30.18 µmol/min/mg
Source tissue: intestine
Molecular weight: 4100 Da (SDS-PAGE)
pH optimum: 7

Kinoshita, T.; Nishio, N.; Nakanishi, I.; Sato, A.; Fujii, T. Structure of bovine adenosine deaminase complexed with 6-hydroxy-1,6-dihydropurine riboside (2003), Acta Crystallogr. Sect. D, 59, 299-303.
Organisms: Bos taurus
Crystal structure: crystals of the complex of adenosine deaminase with 6-hydroxy-1,6-dihydropurine riboside are grown against reservoirs containing 2.0-2.2 M ammonium sulfate, 2% v/v polyethylene glycol 400 in 0.1 M HEPES buffer, pH 7.5, solved at 2.5 A resolution

Mardanyan, S.S.; Sharoyan, S.G.; Antonyan, A.A.; Lupidi, G.; Cristalli, G. Interaction of adenosine deaminase with inhibitors. Chemical modification by diethyl pyrocarbonate (2002), Biochemistry (Moscow), 67, 770-777.
Organisms: Bos taurus
Substrates and products: adenosine + H2O -> inosine + NH3
Inhibitors (-): 1-deazaadenosine; diethyl dicarbonate; erythro-9-(2-hydroxy-3-nonyl)-3-deazaadenine; erythro-9-(2-hydroxy-3-nonyl)-adenine
Ki: the adenine moiety of inhibitors does not bind to the histidine residues of the active site His238; 0.00007 mM for erythro-9-(2-hydroxy-3-nonyl)-adenine (pH 7.1, 23°C, after preincubation with diethyl dicarbonate); 0.00008 mM for erythro-9-(2-hydroxy-3-nonyl)-adenine (pH 7.1, 23°C); 0.00009 mM for diethyl dicarbonate (pH 7.1, 23°C, in presence of 0.022 mM erythro-9-(2-hydroxy-3-nonyl)-adenine); 0.00011 mM for erythro-9-(2-hydroxy-3-nonyl)-3-deazaadenine (pH 7.1, 23°C, after preincubation with diethyl dicarbonate); 0.00013 mM for diethyl dicarbonate (pH 7.1, 23°C, in presence of 0.03 mM erythro-9-(2-hydroxy-3-nonyl)-3-deazaadenine); 0.00014 mM for erythro-9-(2-hydroxy-3-nonyl)-3-deazaadenine (pH 7.1, 23°C); 0.007 mM for 1-deazaadenosine (pH 7.1, 23°C); 0.0074 mM for 1-deazaadenosine (pH 7.1, 23°C, after preincubation with diethyl dicarbonate); 0.01 mM for diethyl dicarbonate (pH 7.1, 23°C, in presence of 0.008 mM 1-deazaadenosine)
Source tissue: spleen

Ben-Shooshan, I.; Kessel, A.; Ben-Tal, N.; Cohen-Luria, R.; Parola, A.H. On the regulatory role of dipeptidyl peptidase IV (:CD26:adenosine deaminase complexing protein) on adenosine deaminase activity (2002), Biochim. Biophys. Acta, 1587, 21-30.
Organisms: Bos taurus
Natural substrates and products: regulatory role of dipeptidyl peptidase IV on adenosine deaminase activity
Substrates and products: adenosine + H2O -> inosine + NH3
Source tissue: fibroblast (reduced enzyme activity is associated with increased membrane fluidity in transformed versus normal fibroblasts); intestine
Names used: ADA

Iwaki-Egawa, S.; Watanabe, Y. Characterization and purification of adenosine deaminase 1 from human and chicken liver (2002), Comp. Biochem. Physiol. B, 133, 173-182.
Organisms: Gallus gallus, Homo sapiens
Substrates and products: 2',3'-deoxyadenosine + H2O -> 2',3'-deoxyinosine + NH3 (1.7% of the activity with adenosine) [Gallus gallus]; 2'-deoxyadenosine + H2O -> 2'-deoxyinosine + NH3 (79.2% of the activity with adenosine) [Gallus gallus]; 2'-deoxyadenosine + H2O -> 2'-deoxyinosine + NH3 (82.8% of the activity with adenosine) [Homo sapiens]; 3'-deoxyadenosine + H2O -> 3'-deoxyinosine + NH3 (2.4% of the activity with adenosine) [Gallus gallus]; adenosine + H2O -> inosine + NH3 [Gallus gallus, Homo sapiens]; activity with 3'-deoxyadenosine, 2',3'-deoxyadenosine and 2'-O-methyladenosine is less than 0.5% of the activity with adenine [Homo sapiens]; no activity with 2'-O-methyladenosine [Gallus gallus]
Inhibitors (-): 2'-deoxycoformycin (0.0015 nM, 50% inhibition) [Gallus gallus]; 2'-deoxycoformycin (0.0004 nM, 50% inhibition) [Homo sapiens]; erythro-9-(2-hydroxy-3-nonyl)-adenine hydrochloride (0.4 nM, 50% inhibition) [Gallus gallus]; erythro-9-(2-hydroxy-3-nonyl)-adenine hydrochloride (0.45 nM, 50% inhibition) [Homo sapiens]
KM: 0.000023 mM for adenosine [Gallus gallus]; 0.000046 mM for adenosine [Homo sapiens]
Specific activity: 20 µmol/min/mg [Gallus gallus]; 28.49 µmol/min/mg [Homo sapiens]
Source tissue: liver [Gallus gallus, Homo sapiens]
Subunits: monomer (1 * 42000, enzyme exists as monomer, not in complex with dipeptidyl peptidase IV, SDS-PAGE) [Gallus gallus]; monomer (1 * 42000, in human liver the adenosine deaminase 1 mainly exists as a complex with dipeptidyl peptidase IV. The molar ratio of adenosine deaminase 1 to dipeptidyl peptidase IV appears to be 2:1, SDS-PAGE) [Homo sapiens]
Molecular weight: 42000 Da (a second band of 300000 Da is detected for the complex of adenosine deaminase 1 with dipeptidyl peptidase IV, non-denaturing PAGE) [Homo sapiens]; 42000 Da (1 * 42000, enzyme exists as monomer, not in complex with dipeptidyl peptidase IV, SDS-PAGE) [Gallus gallus]
pH optimum: 7.5-8 [Gallus gallus, Homo sapiens]
Names used: ADA1 [Gallus gallus, Homo sapiens]; adenosine deaminase 1 [Gallus gallus, Homo sapiens]